Ppp5c (MGI:MGI:102666)
GO-CAM causal activity model. Organism: Mus musculus.

Annotated activities:
- Ppp5c has ADP binding [sequence orthology: PMID 23184943]
- Ppp5c has ATP binding [sequence orthology: PMID 23184943]
- Ppp5c has RNA binding; input Six3os1 [direct assay: PMID 21936910]
- Ppp5c acts causally upstream of or within response to morphine [mutant phenotype: PMID 16102737]
- Ppp5c has phosphoprotein phosphatase activity [mutant phenotype: PMID 16102737]
- Ppp5c has protein binding; input Nr3c1 [physical interaction: PMID 12885400]
Other statements:
- Ppp5c (located in cytosol) [direct assay: PMID 12885400]
- Ppp5c (part of protein-containing complex) [sequence orthology: PMID 23184943]